OptFlux repository model iCyn731: Phenylalanine metabolism
Organism: an organism that the file does not name
5 reactions and 6 genes.
The model file names no subsystems; reactions are grouped by the subsystem or pathway that their identifiers have in BiGG, VMH, KEGG or MetaCyc, so a group may be only a fragment of its pathway.

1. L-Phenylalanine:2-oxoglutarate aminotransferase, EC 2.6.1.58
   2-Oxoglutarate + L-Phenylalanine ⇌ L-Glutamate + Phenylpyruvate  (cytosol)
   Genes: Cyan7425_1578 or Cyan7425_4061

2. (3S)-3-hydroxyacyl-CoA hydro-lyase, EC 4.2.1.17
   H2O + 5-Carboxy-2-pentenoyl-CoA ⇌ (3S)-3-Hydroxyadipyl-CoA  (cytosol)
   Genes: Cyan7425_3065

3. (S)-3-hydroxyacyl-CoA:NAD+ oxidoreductase, EC 1.1.1.35
   NAD + (3S)-3-Hydroxyadipyl-CoA ⇌ NADH + H+ + 3-Oxoadipyl-CoA  (cytosol)
   Genes: Cyan7425_3065

4. Succinyl-CoA:acetyl-CoA C-acyltransferase, EC 2.3.1.16
   Acetyl-CoA + Succinyl-CoA ⇌ CoA + 3-Oxoadipyl-CoA  (cytosol)
   Genes: Cyan7425_3064 or Cyan7425_4054

5. acetaldehyde:NAD+ oxidoreductase (CoA-acetylating), EC 1.2.1.10
   NAD + CoA + Acetaldehyde → NADH + H+ + Acetyl-CoA  (cytosol)
   Genes: Cyan7425_4050

Genes: Cyan7425_1578, Cyan7425_4061, Cyan7425_3064, Cyan7425_4054, Cyan7425_3065, Cyan7425_4050